N(6)-methyl-2'-deoxyadenosine 3',5'-diphosphate
Xenopus laevis, Comparative Toxicogenomics Database, MeSH C111914

Interactions in context:
- N(6)-methyl-2'-deoxyadenosine 3',5'-diphosphate binds to and results in decreased activity of P2RY1 protein (PMID 15235914)
